Evx1 (MGI:MGI:95461)
GO-CAM causal activity model. Organism: Mus musculus.

Annotated activities:
- Evx1 acts causally upstream of or within embryo development ending in birth or egg hatching (results in development of embryo) [mutant phenotype: PMID 7958869]
- Evx1 acts causally upstream of or within regulation of transcription by RNA polymerase II (part of ventral spinal cord interneuron specification) [mutant phenotype: PMID 11239430]
- Evx1 acts causally upstream of or within embryo development ending in birth or egg hatching (results in development of extraembryonic component) [mutant phenotype: PMID 7958869]
- Evx1 acts causally upstream of or within interneuron migration (occurs in spinal cord interneuron) [mutant phenotype: PMID 11239430]
- Evx1 acts causally upstream of or within spinal cord interneuron axon guidance (occurs in spinal cord ventral column) [mutant phenotype: PMID 11239430]
- Evx1 acts causally upstream of or within positive regulation of transcription by RNA polymerase II [direct assay: PMID 1372434]
Other statements:
- Evx1 (located in axon (part of spinal cord interneuron)) [direct assay: PMID 11239430]
- Evx1 (located in cell body (part of spinal cord interneuron)) [direct assay: PMID 11239430]